FBXW2: innate immunity interactions
Curated in InnateDB. Organism: Homo sapiens.

- CUL1 physically associates with FBXW2 (physical association). anti tag coimmunoprecipitation, epithelial cell, embryonic kidney cell line, PMID 21145461